Curated chemical-gene interactions, Comparative Toxicogenomics Database
Organism: Danio rerio

Interactions in context:
- the compound binds to and results in increased activity of NR1I2 protein (PMID 21291553)

Effects on cell and tissue processes:
- [the compound co-treated with Flunarizine] inhibits the reaction [[betulin affects calcium ion import] which results in decreased import of Calcium], in Testis (PMID 33722738)

Compound: Nifedipine (MeSH D009543)
